UBE2E2 (ubiquitin-conjugating enzyme E2E 2)
Signalling relations curated in SPIKE. Organism: Homo sapiens.

Interacts with: RNF8 (IP) [PMID 20023648]